Inhibition, FoxA2 leads to Down Regulation, HMGCS2
Key event relationship 523, AOP-Wiki
Upstream event: Inhibition, FoxA2
Downstream event: Down Regulation, HMGCS2

Part of:
- NR1I2 (Pregnane X Receptor, PXR)  activation leading to hepatic steatosis (AOP 60)